Pathway: glycine biosynthesis
Organism: Pyrobaculum neutrophilum (strain DSM 2338 / JCM 9278 / NBRC 100436 / V24Sta) (Thermoproteus neutrophilus)

Class: Amino-acid biosynthesis

Sub-pathway: glycine from L-serine
Step 1 of 1: Serine hydroxymethyltransferase, gene glyA (Tneu_0045), UniProt B1YA29, EC 2.1.2.-
  Cofactors: pyridoxal 5'-phosphate
  Location: Cytoplasm
  Function: Catalyzes the reversible interconversion of serine and glycine with a modified folate serving as the one-carbon carrier. Also exhibits a pteridine-independent aldolase activity toward beta-hydroxyamino acids, producing glycine and aldehydes, via a retro-aldol mechanism.
  Evidence for the pathway: by sequence model
